# DYRK2 (dual specificity tyrosine phosphorylation regulated kinase 2)

Organism: Homo sapiens
Source: Phospho.ELM

Substrates and sites (2):
- TP53 (tumor protein p53): S46 PSQAMDDLMLSPDDIEQWFTE; PMID 17349958, 19965871
- ENSP00000343690: S636 GGTPAGSARGSPTRPNPPVRN; PMID 15466863
